Poglut1 (MGI:MGI:2444232)
GO-CAM causal activity model. Organism: Mus musculus.

Annotated activities:
- Poglut1 has UDP-glucosyltransferase activity [direct assay: PMID 21949356]
- Poglut1 has UDP-xylosyltransferase activity [mutant phenotype: PMID 21949356]
- Poglut1 has glucosyltransferase activity [sequence orthology: GO_REF:0000008]
- Poglut1 has glucosyltransferase activity; occurs in liver [mutant phenotype: PMID 21490058]
- Poglut1 acts causally upstream of or within circulatory system development (results in development of cardiovascular system) [mutant phenotype: PMID 21490058]
- Poglut1 acts causally upstream of or within somitogenesis (occurs in embryo) [mutant phenotype: PMID 9636176]
- Poglut1 acts causally upstream of or within paraxial mesoderm development (occurs in embryo) [mutant phenotype: PMID 9636176]
- Poglut1 acts causally upstream of or within protein O-linked glycosylation [sequence orthology: GO_REF:0000008]
- Poglut1 acts causally upstream of or within axial mesoderm development (results in development of mesenchyme) [mutant phenotype: PMID 15755804]
- Poglut1 acts causally upstream of or within paraxial mesoderm development (results in development of trunk paraxial mesenchyme) [mutant phenotype: PMID 15755804]
- Poglut1 acts causally upstream of or within regulation of Notch signaling pathway [mutant phenotype: PMID 21490058]
- Poglut1 acts causally upstream of or within protein O-linked glycosylation (occurs in liver) [mutant phenotype: PMID 21490058]
- Poglut1 acts causally upstream of or within paraxial mesoderm development (results in development of head paraxial mesenchyme) [mutant phenotype: PMID 15755804]